Pathway: isopentenyl diphosphate biosynthesis via DXP pathway
Organism: Vibrio cholerae serotype O1 (strain ATCC 39541 / Classical Ogawa 395 / O395)

Class: Isoprenoid biosynthesis

Sub-pathway: isopentenyl diphosphate from 1-deoxy-D-xylulose 5-phosphate
Step 1 of 6: 1-deoxy-D-xylulose 5-phosphate reductoisomerase, gene dxr (VC0395_A1845), UniProt A5F615, EC 1.1.1.267
  1-deoxy-D-xylulose 5-phosphate + NADPH + H(+) => 2-C-methyl-D-erythritol 4-phosphate + NADP(+) [RHEA:13717]
  Cofactors: Mg(2+), Mn(2+)
  Evidence for the pathway: by sequence model
Step 3 of 6: 4-diphosphocytidyl-2-C-methyl-D-erythritol kinase, gene ispE (VC0395_A1759), UniProt A5F684, EC 2.7.1.148
  4-CDP-2-C-methyl-D-erythritol + ATP = 4-CDP-2-C-methyl-D-erythritol 2-phosphate + ADP + H(+) [RHEA:18437]
  Evidence for the pathway: by sequence model
Step 4 of 6: 2-C-methyl-D-erythritol 2,4-cyclodiphosphate synthase, gene ispF (VC0395_A0057), UniProt A5F9D7, EC 4.6.1.12
  4-CDP-2-C-methyl-D-erythritol 2-phosphate = 2-C-methyl-D-erythritol 2,4-cyclic diphosphate + CMP [RHEA:23864]
  Cofactors: a divalent metal cation
  Function: Involved in the biosynthesis of isopentenyl diphosphate (IPP) and dimethylallyl diphosphate (DMAPP), two major building blocks of isoprenoid compounds. Catalyzes the conversion of 4-diphosphocytidyl-2-C-methyl-D-erythritol 2-phosphate (CDP-ME2P) to 2-C-methyl-D-erythritol 2,4-cyclodiphosphate (ME-CPP) with a corresponding release of cytidine 5-monophosphate (CMP).
  Evidence for the pathway: by sequence model
